Reaction: Malonyl-CoA + Octanoyl-CoA <-> Coenzyme A + CO2 + 3-Oxodecanoyl-CoA (SABIO-RK)

Saccharomyces cerevisiae: very-long-chain 3-oxoacyl-CoA synthase (EC 2.3.1.199), ELO1 (P39540). Source: Fatty acid elongation in yeast--biochemical characteristics of the enzyme system and isolation of elongation-defective mutants (PMID 9546663).
  Malonyl-CoA + Octanoyl-CoA => 3-Oxodecanoyl-CoA + Coenzyme A + CO2; recombinant; pH 6.7, 30 °C; Km(Octanoyl-CoA) 0.00033 M, concentration(unknown compound) 1.53 mg/ml, concentration(Malonyl-CoA) 0.00025 M, concentration(Octanoyl-CoA) 0 to 0.00011 M